Reaction class: C1a-C1a:C1z+*-*+C2c:*-*; C1x-C2b:C1z+*-*+C2c:C1x-C1b; C1y-C2c:C1z+*-*+C2b:C1a+C1x-C1a+C1b; C1z-C2b:C1a+C1z-*+*:C1x+C2y-C1b+C2c; C1z-C2b:C1x+C1y+C1z+*-*+*+*+C1b:C1z-C2c; C1z-C2c:C2x-*:C1a+C1x+C1z-C1a+C1b+C2b; C2x-C1b:C1z+C2y+*+*-*+*+C2b+O2b:*-*; C2y-C2c:C2x+*-*+C1a:C1a+C1z-C1a+C2b
KEGG reaction class RC03101 (atom-type changes at the reaction centre, the different atoms and the matched atoms)

Substrate-product pairs:
trans,trans-Farnesyl diphosphate / (-)-alpha-Isocomene

Reactions:
trans,trans-Farnesyl diphosphate <=> (-)-alpha-Isocomene + Diphosphate (R10272)
